SPO16:ZIP2
Organism: Saccharomyces cerevisiae S288C
Complex Portal accession: CPX-5441
Assembly: Heterodimer

Binds both single-stranded and double-stranded DNA; prefers nicked double-stranded DNA and Holliday Junction DNA. Lacks endonuclease activity and may act as a scaffolding complex stabilizing D-loop intermediates

Gene Ontology: double-strand/single-strand DNA junction binding (GO:0000406); reciprocal meiotic recombination (GO:0007131)

Components:
1. SPO16 (Sporulation-specific protein 16, UniProt P17122), 1 copy
2. ZIP2 (Protein ZIP2, UniProt P53061), 1 copy

PDB structures: 6BZF, 6BZG
Evidence: physical interaction evidence used in manual assertion (ECO:0000353)
References: PMID 30566683, PMID 29440262